Prostaglandin E synthase (PTGES, UniProt O14684)

Organism: Homo sapiens
Cofactors: Glutathione
EC: 5.3.99.3
Copies in the complex: 3

Function
Catalyzes the oxidoreduction of prostaglandin endoperoxide H2 (PGH2) to prostaglandin E2 (PGE2).

Reactions catalysed
Prostaglandin H2 => Prostaglandin E2